Reaction: FADH2 (MNXM1105762) + menaquinone-7 (MNXM12236) = FAD (MNXM1364149) + menaquinol-7
Not balanced or not checked.
Compounds:
- FADH2 (MNXM1105762; chebi:58307), C27H33N9O15P2, charge -2, SMILES CC1=CC2=C(C=C1C)N(C[C@H](O)[C@H](O)[C@H](O)COP(=O)([O-])OP(=O)([O-])OC[C@H]1O[C@@H](N3C=NC4=C3N=CN=C4N)[C@H](O)[C@@H]1O)C1=C(N2)C(=O)NC(=O)N1
- menaquinone-7 (MNXM12236; chebi:44245), C46H64O2, charge 0, SMILES CC(C)=CCC/C(C)=C/CC/C(C)=C/CC/C(C)=C/CC/C(C)=C/CC/C(C)=C/CC/C(C)=C/CC1=C(C)C(=O)C2=CC=CC=C2C1=O
- FAD (MNXM1364149; chebi:57692), C27H33N9O15P2, charge 0, SMILES CC1=CC2=C(C=C1C)N(C[C@H](O)[C@H](O)[C@H](O)COP(=O)(O)OP(=O)(O)OC[C@H]1O[C@@H](N3C=NC4=C3N=CN=C4N)[C@H](O)[C@@H]1O)C1=NC(=O)NC(=O)C1=N2
- menaquinol-7 (named as in the source reaction)

The same reaction in each source database:
- ModelSEED: FADH2 + Menaquinone 7 = FAD + mql7

Names: succinate dehydrogenase; SUCD5_BS

Source identifiers: ModelSEED rxn05749
MetaNetX MNXR135022
